Organism: Corynebacterium diphtheriae (strain ATCC 700971 / NCTC 13129 / Biotype gravis)

Sub-pathway: isopentenyl diphosphate from 1-deoxy-D-xylulose 5-phosphate
Step 1 of 6: 1-deoxy-D-xylulose 5-phosphate reductoisomerase, gene dxr (DIP1500), UniProt Q6NGL1, EC 1.1.1.267
  1-deoxy-D-xylulose 5-phosphate + NADPH + H(+) => 2-C-methyl-D-erythritol 4-phosphate + NADP(+) [RHEA:13717]
  Cofactors: Mg(2+), Mn(2+)
  Function: Catalyzes the NADPH-dependent rearrangement and reduction of 1-deoxy-D-xylulose-5-phosphate (DXP) to 2-C-methyl-D-erythritol 4-phosphate (MEP).
  Evidence for the pathway: by sequence model
Step 2 of 6: 2-C-methyl-D-erythritol 4-phosphate cytidylyltransferase, gene ispD (DIP1973), UniProt Q6NFC1, EC 2.7.7.60
  2-C-methyl-D-erythritol 4-phosphate + CTP + H(+) = 4-CDP-2-C-methyl-D-erythritol + diphosphate [RHEA:13429]
  Function: Catalyzes the formation of 4-diphosphocytidyl-2-C-methyl-D-erythritol from CTP and 2-C-methyl-D-erythritol 4-phosphate (MEP).
  Evidence for the pathway: by sequence model
Step 3 of 6: 4-diphosphocytidyl-2-C-methyl-D-erythritol kinase, gene ispE (DIP0876), UniProt Q6NIA1, EC 2.7.1.148
  4-CDP-2-C-methyl-D-erythritol + ATP = 4-CDP-2-C-methyl-D-erythritol 2-phosphate + ADP + H(+) [RHEA:18437]
  Function: Catalyzes the phosphorylation of the position 2 hydroxy group of 4-diphosphocytidyl-2C-methyl-D-erythritol.
  Evidence for the pathway: by sequence model
Step 4 of 6: 2-C-methyl-D-erythritol 2,4-cyclodiphosphate synthase, gene ispF (DIP1972), UniProt Q6NFC2, EC 4.6.1.12
  4-CDP-2-C-methyl-D-erythritol 2-phosphate = 2-C-methyl-D-erythritol 2,4-cyclic diphosphate + CMP [RHEA:23864]
  Cofactors: a divalent metal cation
  Function: Involved in the biosynthesis of isopentenyl diphosphate (IPP) and dimethylallyl diphosphate (DMAPP), two major building blocks of isoprenoid compounds. Catalyzes the conversion of 4-diphosphocytidyl-2-C-methyl-D-erythritol 2-phosphate (CDP-ME2P) to 2-C-methyl-D-erythritol 2,4-cyclodiphosphate (ME-CPP) with a corresponding release of cytidine 5-monophosphate (CMP).
  Evidence for the pathway: by sequence model
Step 5 of 6: 4-hydroxy-3-methylbut-2-en-1-yl diphosphate synthase (flavodoxin), gene ispG (DIP1498), UniProt Q6NGL3, EC 1.17.7.3
  (2E)-4-hydroxy-3-methylbut-2-enyl diphosphate + oxidized [flavodoxin] + H2O + 2 H(+) = 2-C-methyl-D-erythritol 2,4-cyclic diphosphate + reduced [flavodoxin] [RHEA:43604]
  Cofactors: [4Fe-4S] cluster
  Function: Converts 2C-methyl-D-erythritol 2,4-cyclodiphosphate (ME-2,4cPP) into 1-hydroxy-2-methyl-2-(E)-butenyl 4-diphosphate.
  Evidence for the pathway: by sequence model
Step 6 of 6: 4-hydroxy-3-methylbut-2-enyl diphosphate reductase, gene ispH (DIP0943), UniProt Q6NI36, EC 1.17.7.4
  isopentenyl diphosphate + 2 oxidized [2Fe-2S]-[ferredoxin] + H2O = (2E)-4-hydroxy-3-methylbut-2-enyl diphosphate + 2 reduced [2Fe-2S]-[ferredoxin] + 2 H(+) [RHEA:24488]
  dimethylallyl diphosphate + 2 oxidized [2Fe-2S]-[ferredoxin] + H2O = (2E)-4-hydroxy-3-methylbut-2-enyl diphosphate + 2 reduced [2Fe-2S]-[ferredoxin] + 2 H(+) [RHEA:24825]
  Cofactors: [4Fe-4S] cluster
  Evidence for the pathway: by sequence model

Pathway: isopentenyl diphosphate biosynthesis via DXP pathway (isoprenoid biosynthesis) in Corynebacterium diphtheriae (strain ATCC 700971 / NCTC 13129 / Biotype gravis).
